Organism: Homo sapiens
Category: Drug Action

## Description
Orphenadrine is a muscarinic antagonist used as an adjunt fot the symptomatic relief of musculoskeletal pain and discomfort.It is an antagonist of both histamine H1 receptors and NMDA receptors.Orphenadine diffuses across the blood-brain barrier after being absorbed by the intestine. It then uncompetitively antagonizes NMDA receptors in the brain. This prevents glutamate from binding to NMDA receptors as readily, which prevents calcium from entering the postsynaptic neuron which leads to hyperpolarization.

## Proteins
Glutamate [NMDA] receptor subunit epsilon-1 (GRIN2A, Q12879); Glutamate [NMDA] receptor subunit 3A (GRIN3A, Q8TCU5); Vesicular glutamate transporter 3 (SLC17A8, Q8NDX2); Voltage-dependent P/Q-type calcium channel subunit alpha-1A (CACNA1A, O00555); Glutaminase kidney isoform, mitochondrial (GLS, O94925); Glutamate [NMDA] receptor subunit epsilon-2 (GRIN2B, Q13224)

## Compounds and other labels in the diagram
Ammonia; Calcium; L-Glutamic acid; L-Glutamine; Orphenadrine; Water

## References
PMID 29126136, PMID 8788072, PMID 17016423, PMID 21499247, PMID 23933819, PMID 24504326, PMID 25864721, PMID 8406025, PMID 7679115, PMID 9037519, PMID 16625196

Pathway: Orphenadrine NMDA Antagonist Action Pathway (SMP0126469)